MNXR169564: reaction in the MetaNetX namespace

Reaction: 14-hydroperoxy-(7Z,10Z,12E,16Z,19Z)-docosapentaenoate = (7Z,10Z,13Z,16Z,19Z)-docosapentaenoate + O2
Mass and charge balanced.
Compounds:
- 14-hydroperoxy-(7Z,10Z,12E,16Z,19Z)-docosapentaenoate (MNXM163125; chebi:133798), C22H33O4, charge -1, SMILES CC/C=C\C/C=C\CC(/C=C/C=C\C/C=C\CCCCCC(=O)[O-])OO
- (7Z,10Z,13Z,16Z,19Z)-docosapentaenoate (MNXM726718; chebi:77224), C22H33O2, charge -1, SMILES CC/C=C\C/C=C\C/C=C\C/C=C\C/C=C\CCCCCC(=O)[O-]
- O2 (MNXM735438; chebi:15379), O2, charge 0, SMILES O=O

The same reaction in each source database:
- Rhea 50836: (7Z,10Z,13Z,16Z,19Z)-docosapentaenoate + O2 = 14-hydroperoxy-(7Z,10Z,12E,16Z,19Z)-docosapentaenoate
